IL-37-mediated intracellular signaling cascades in eosinophils for the suppression of allergic airway inflammation
Anti-Allergic Inflammatory Activity of Interleukin-37 Is Mediated by Novel Signaling Cascades in Human Eosinophils. Jing Zhu, et al. Front Immunol. 2018;9:1445. PMC6023969, Figure 6

IL-37-mediated intracellular signaling cascades in eosinophils for the suppression of allergic airway inflammation. Interaction of toll-like receptor-2 (TLR2) with bacterial cell wall component leads to the activation of intracellular signaling cascades in eosinophils with subsequent intercellular interaction with airway epithelial cells. Signaling molecules Akt, extracellular signal-regulated kinase (ERK)1/2, and IκB are phosphorylated to initiate the downstream transcription of target genes for cell survival and pro-inflammatory cytokines and chemokines which deteriorate allergic inflammation. Furthermore, transcriptional level of CAMP, PYCARD, and S100A9 is upregulated in allergic inflammation. CAMP (LL37) protein is capable of triggering TLR3 on bronchial epithelial cells, which also activates signaling molecules and results in asthma deterioration. PYCARD functions as an adapter in diverse types of inflammasomes, such as AIM2 inflammasome, NLRC4 inflammasome, NLRP3 inflammasome, to activate caspase-1 and lead to the maturation of pro-inflammatory cytokine such as IL-1β. S100A9 triggers the production of mucin protein MUC5AC in airway epithelial cells, which contributes to mucin hyper-production in airway, and activates nuclear factor-κB pathway to induce pro-inflammatory cytokines and chemokines, which result in exacerbation of airway inflammation. IL-37 is capable of attenuating phosphorylation of Akt, ERK1/2, and IκB in eosinophils, with subsequent downregulating transcriptional level of CAMP, PYCARD, and S100A9 in eosinophils, thereby ameliorating allergic airway inflammation.

Automatic matches of the figure's words to Homo sapiens gene names (unchecked): TLR2, S100A9, TLR4, TLR3, PYCARD, AIM2, NLRC4, NLRP3
